Organism: Staphylococcus aureus subsp. aureus N315
Source: RegPrecise 3
Regulator type: RNA regulatory element
Size: 1 genes in 1 operons
Method: comparative genomics reconstruction; positions are relative to the first gene's start codon

Regulated operons:
Operon rplS
  Element: CTATGATCCGCTGCT... at -61 (score 38.6)
  rplS (SA1084): LSU ribosomal protein L19p

Regulon: L19_leader regulon
Biological process: Ribosome biogenesis
Regulator family: RF00556
Regulog: L19_leader - Staphylococcaceae
